Pathway figure: Death-Defining Immune Responses After Apoptosis
Paper: Death-Defining Immune Responses After Apoptosis. L. Campisi, et al. Am J Transplant. ;14(7):1488-1498. PMC4115279, Figure 1
Possible Homo sapiens genes, matched automatically to the figure's text: BAX, FADD, ENDOG, APAF1, BID, CAD

Caption: Caspase activation by extrinsic apoptosis requires binding of the trimeric TNF family of death receptors by their cognate ligands such as TRAIL and FasL. Binding results in a conformational change within the cytoplasmic tails of these receptors and exposes DD sequences. FADD is then bound via similar DD sequences, which permit the recruitment of initiator procaspase 8 and several isoforms of the c-FLIP. Collectively, these proteins form the DISC, which facilitates the autocatalytic cleavage of procaspase 8 into the active form of caspase 8. Depending on the cell type, caspase 8 can then cleave and activate procaspase 3 that targets several proteins including ICAD, which in turn liberates CAD to trigger DNA degradation and apoptosis. Conversely, caspase 8 can also initiate MOMP by a pathway that overlaps intrinsic apoptosis and requires the BCL-2 family of pro- and anti-apoptotic proteins as well as the BH3-only subgroup. Active caspase 8 can then cleave BID into tBID and skew the balance of pro- and anti-apoptotic BCL-2 proteins. In doing so, anti-apoptotic proteins including BCL-2 and BCL-XL are sequestered away from the pro-apoptotic proteins BAX and BAK, which together form pores in the mitochondria resulting in MOMP and apoptosis. Similarly, during intrinsic apoptosis, induction of an internal/external cellular stress results in the transcriptional up-regulation of BH3-only proteins that function like tBID. Following the BAX/BAK-induced MOMP, apoptotic molecules are released from the mitochondria including AIF, ENDOG, SMAC and cytochrome-c. AIF and ENDOG relocate to the nucleus and cause DNA fragmentation, whereas SMAC and cytochrome-c inhibit the family of pro-survival ubiquitin ligases known as cIAP. Finally, cytochrome-c, APAF1 and homodimers of procaspase 9 form the apoptosome. The apoptosome cleaves and activates several executioner caspases to commit the cell to apoptosis. It also induces surface expression of “eat me” signals such as PtdSer to initiate phagocytic clearance. TNF, tumor necrosis factor; TRAIL, TNF-related apoptosis-inducing ligand; FasL, Fas ligand; DD, death domains; FADD, Fas-associated death domain; c-FLIP, cellular FADD-like IL-1β-converting enzyme inhibitor protein; DISC, death-inducing signaling complex; ICAD, inhibitor of caspase activated DNAase; CAD, caspase activated DNAase; MOMP, mitochondrial outer membrane permeabilization; BCL-2, B cell lymphoma 2; BH3, Bcl2-homology domain 3; BID, BH3 interacting domain death agonist; tBID, truncated BID; BCL-XL, BCL-extra-large; BAX, Bcl2-associated X protein; BAK, Bcl2-homologous antagonist killer; AIF, apoptosis-inducing factor; ENDOG, endonuclease G; SMAC, second mitochondria-derived activator of caspases; cIAP, cellular inhibitors of apoptosis; APAF1, apoptotic protease-activating factor-1; PtdSer, phosphatidylserine.
